Relations of Homo sapiens H3C15 in Comparative Toxicogenomics Database, through Pathway Commons
Pathway Commons computed the links between genes from records about chemicals. Many just mean that two genes share a chemical or a treatment in the cited papers.

H3C15 is affected by CGP 52608 [PMID 28238834]; N(alpha)-methyl-L-tryptophan [PMID 31054353]; all-trans-retinoic acid [PMID 7501971, 17185360, 17428788, 17761849, 17851529, 22879880 and 3 more]; benzo[a]pyrene [PMID 33044785]; bilirubin IXalpha [PMID 20196124]; cadmium atom [PMID 24376830, 33194959]; caffeine [PMID 35688186]; doxorubicin [PMID 29803840]; ethylbenzene [PMID 26018793]; ivermectin [PMID 32959892]; lucanthone [PMID 21148553]; methylisothiazolinone [PMID 31629900]; ozone [PMID 35430440]; propanal [PMID 26079696]; silicon dioxide [PMID 23806026]; sodium arsenite [PMID 29301061, 33939924]; toluene [PMID 26018793]; xylene [PMID 26018793].
H3C15 is in a complex with CAPRIN1; RORA.